Reaction: 4'-Nitrophenylacetyl-alpha-hydroxyglycine <-> Glyoxylate + Nitrophenylacetamide (SABIO-RK)

Burkholderia cepacia: ureidoglycolate lyase (EC 4.3.2.3), Bcep18194_B0137 (Q39BA7). Source: Catalysis, stereochemistry, and inhibition of ureidoglycolate lyase (PMID 14506266).
  - 4'-Nitrophenylacetyl-alpha-hydroxyglycine => Glyoxylate + Nitrophenylacetamide; rate law Michaelis-Menten; pH 7, 30 °C; Km(4'-Nitrophenylacetyl-alpha-hydroxyglycine) 9e-05 ± 9e-06 M, Vmax 0.0015 ± 5e-05 mol s^-1 g^-1, Vmax/Km(4'-Nitrophenylacetyl-alpha-hydroxyglycine) 1.667e-05 l g^-1 s^-1